Organism: Hydrogenovibrio crunogenus (strain DSM 25203 / XCL-2) (Thiomicrospira crunogena)

Member: Glycogen synthase, gene glgA (Tcr_0512), UniProt Q31IB5, EC 2.4.1.21
  [(1->4)-alpha-D-glucosyl](n) + ADP-alpha-D-glucose = [(1->4)-alpha-D-glucosyl](n+1) + ADP + H(+) [RHEA:18189]
  Evidence for the pathway: by sequence model
Member: 1,4-alpha-glucan branching enzyme GlgB, gene glgB (Tcr_0511), UniProt Q31IB6, EC 2.4.1.18
  Transfers a segment of a (1->4)-alpha-D-glucan chain to a primary hydroxy group in a similar glucan chain.
  Evidence for the pathway: by sequence model
Member: Glucose-1-phosphate adenylyltransferase, gene glgC (Tcr_0508), UniProt Q31IB9, EC 2.7.7.27
  alpha-D-glucose 1-phosphate + ATP + H(+) = ADP-alpha-D-glucose + diphosphate [RHEA:12120]
  Function: Involved in the biosynthesis of ADP-glucose, a building block required for the elongation reactions to produce glycogen. Catalyzes the reaction between ATP and alpha-D-glucose 1-phosphate (G1P) to produce pyrophosphate and ADP-Glc.
  Evidence for the pathway: by sequence model

Pathway: glycogen biosynthesis (glycan biosynthesis) in Hydrogenovibrio crunogenus (strain DSM 25203 / XCL-2) (Thiomicrospira crunogena).
